Curated chemical-gene interactions, Comparative Toxicogenomics Database
Organism: Rattus norvegicus

Interactions in context:
- the compound inhibits the reaction [Potassium deficiency results in increased activity of CASP3 protein] (PMID 14962062)
- 4-phenyl-2-propionamidotetraline inhibits the reaction [the compound inhibits the reaction [Potassium deficiency results in increased activity of CASP3 protein]] (PMID 14962062)

Effects on cell and tissue processes:
- the compound inhibits the reaction [Potassium deficiency results in increased apoptotic process], in Cerebellum, Neurons, Cells, Cultured (PMID 14962062)
- 4-phenyl-2-propionamidotetraline inhibits the reaction [the compound inhibits the reaction [Potassium deficiency results in increased apoptotic process]], in Cerebellum, Neurons, Cells, Cultured (PMID 14962062)
- the compound inhibits the reaction [Potassium deficiency affects monoatomic ion transport], in Cerebellum, Neurons, Cells, Cultured (PMID 14962062)
- 4-phenyl-2-propionamidotetraline inhibits the reaction [the compound inhibits the reaction [Potassium deficiency affects monoatomic ion transport]], in Cerebellum, Neurons, Cells, Cultured (PMID 14962062)

Compound: 2-iodomelatonin (MeSH C044556)
